Pathway figure: Post-intubation subglottic stenosis: aetiology at the cellular and molecular level
Paper: Post-intubation subglottic stenosis: aetiology at the cellular and molecular level. Emma R Dorris, et al. Eur Respir Rev. 2021 Mar 31;30(159):200218. PMC9489001, F1
Text mining of the figure suggests these Mus musculus genes: Smad5, Smad4, Smad2, Smad3

Caption: TGF-β signalling pathways. TGF-β is a central mediator of fibrosis. Canonical signalling via SMAD family proteins can initiate downstream gene expression or repression. Noncanonical signalling can occur via a number of pathways, which can lead to a diverse array of outcomes dependent upon context. A cell's phenotypic response to TGF ligands is dependent on the balance of signalling proteins and pathway interactions. SBE: SMAD-binding element; TBE: transcription factor binding element; TF: transcription factor; P: Phosphorylation; TGF: transforming growth factor; BMP: bone morphogenetic proteins; JNK: c-Jun N-terminal kinase; ERK: extracellular-signal-regulated kinase; p38: p38 mitogen-activated protein kinase; PI3K: phosphoinositide 3-kinase; JAK/STAT: Jak family tyrosine kinases/signal transducer and activator of transcription; ROCK: Rho-associated protein kinase. Figure was created with BioRender.com.
